endosulfan sulfate
Mus musculus, Comparative Toxicogenomics Database, MeSH C544689

Endosulfan sulfate results in increased expression of mRNA:
- Cpt1a, Cyp7a1, G6pc1, Irs1, Mttp, Pklr, Pparg, Slc2a2 (PMID 33070067)
- Cyp1a2, Cyp2b10, Cyp2c29, Cyp2e1, Cyp3a11 (PMID 29702342)
- Cyp17a1, Hsd17b1 (PMID 30502743)

Endosulfan sulfate results in increased activity of protein:
- Cat (PMID 29702342)

Interactions in context:
- Dietary Fats inhibits the reaction [endosulfan sulfate results in increased expression of CPT1A mRNA] (PMID 33070067)
- Dietary Fats inhibits the reaction [endosulfan sulfate results in increased expression of CYP7A1 mRNA] (PMID 33070067)
- Dietary Fats inhibits the reaction [endosulfan sulfate results in increased expression of G6PC1 mRNA] (PMID 33070067)
- Dietary Fats inhibits the reaction [endosulfan sulfate results in increased expression of IRS1 mRNA] (PMID 33070067)
- endosulfan sulfate inhibits the reaction [Dietary Fats results in increased expression of LEP protein] (PMID 33070067)
- [endosulfan sulfate co-treated with Dietary Fats] results in increased expression of MTTP mRNA (PMID 33070067)
- endosulfan sulfate binds to and results in increased activity of NR1I2 protein (PMID 21115097)
- Dietary Fats inhibits the reaction [endosulfan sulfate results in increased expression of PKLR mRNA] (PMID 33070067)
- Dietary Fats inhibits the reaction [endosulfan sulfate results in increased expression of PPARA mRNA] (PMID 33070067)
- Dietary Fats inhibits the reaction [endosulfan sulfate results in increased expression of PPARG mRNA] (PMID 33070067)
- endosulfan sulfate inhibits the reaction [Dietary Fats results in increased expression of PPARG mRNA] (PMID 33070067)

Effects on cell and tissue processes:
- endosulfan sulfate results in increased acetate biosynthetic process, in Liver (PMID 29702342)
- endosulfan sulfate affects alanine metabolic process, in Serum (PMID 30502743)
- [endosulfan sulfate affects alanine metabolic process] which results in decreased abundance of Alanine, in Serum (PMID 30502743)
- endosulfan sulfate affects amino acid biosynthetic process, in Serum (PMID 33070067)
- [endosulfan sulfate affects amino acid biosynthetic process] which results in decreased abundance of Alanine, in Serum (PMID 33070067)
- [endosulfan sulfate affects amino acid biosynthetic process] which results in decreased abundance of Glutamic Acid, in Serum (PMID 33070067)
- [endosulfan sulfate affects amino acid biosynthetic process] which results in decreased abundance of Glycine, in Serum (PMID 33070067)
- [endosulfan sulfate affects amino acid biosynthetic process] which results in decreased abundance of Leucine, in Serum (PMID 33070067)
- [endosulfan sulfate affects amino acid biosynthetic process] which results in decreased abundance of Lysine, in Serum (PMID 33070067)
- [endosulfan sulfate affects amino acid biosynthetic process] which results in decreased abundance of Phenylalanine, in Serum (PMID 33070067)
- [endosulfan sulfate affects amino acid biosynthetic process] which results in decreased abundance of Valine, in Serum (PMID 33070067)
- endosulfan sulfate affects asparagine metabolic process, in Serum (PMID 30502743)
- [endosulfan sulfate affects asparagine metabolic process] which results in increased abundance of Asparagine, in Serum (PMID 30502743)
- endosulfan sulfate analog results in decreased aspartate biosynthetic process, in Kidney (PMID 29702342)
- endosulfan sulfate affects aspartate metabolic process, in Serum (PMID 30502743)
- [endosulfan sulfate affects aspartate metabolic process] which results in decreased abundance of Aspartic Acid, in Serum (PMID 30502743)
- endosulfan sulfate affects butyrate metabolic process, in Serum (PMID 33070067)
- [endosulfan sulfate affects butyrate metabolic process] which affects the abundance of Isobutyrates, in Serum (PMID 33070067)
- [Dietary Fats co-treated with endosulfan sulfate] affects cholesterol metabolic process, in Serum (PMID 33070067)
- [[Dietary Fats co-treated with endosulfan sulfate] affects cholesterol metabolic process] which results in increased abundance of Cholesterol, LDL, in Serum (PMID 33070067)
- endosulfan sulfate results in increased choline biosynthetic process, in Liver (PMID 29702342)
- endosulfan sulfate affects choline metabolic process, in Serum (PMID 33070067)
- [endosulfan sulfate affects choline metabolic process] which results in decreased abundance of Choline, in Serum (PMID 33070067)
- endosulfan sulfate results in decreased creatine biosynthetic process, in Liver (PMID 29702342)
- Dietary Fats affects the reaction [[endosulfan sulfate affects fatty acid metabolic process] which affects the abundance of Fatty Acids], in Liver (PMID 33070067)
- Dietary Fats affects the reaction [[endosulfan sulfate affects fatty acid metabolic process] which affects the abundance of Fatty Acids, Monounsaturated], in Liver (PMID 33070067)
- Dietary Fats affects the reaction [[endosulfan sulfate affects fatty acid metabolic process] which affects the abundance of Fatty Acids, Unsaturated], in Liver (PMID 33070067)
- endosulfan sulfate affects fatty acid metabolic process, in Liver (PMID 33070067)
- [endosulfan sulfate affects fatty acid metabolic process] which affects the abundance of Fatty Acids, in Liver (PMID 33070067)
- [endosulfan sulfate affects fatty acid metabolic process] which affects the abundance of Fatty Acids, Monounsaturated, in Liver (PMID 33070067)
- [endosulfan sulfate affects fatty acid metabolic process] which affects the abundance of Fatty Acids, Unsaturated, in Liver (PMID 33070067)
- endosulfan sulfate affects the reaction [[Dietary Fats affects fatty acid metabolic process] which affects the abundance of Fatty Acids, Unsaturated], in Liver (PMID 33070067)
- endosulfan sulfate inhibits the reaction [[Dietary Fats affects fatty acid metabolic process] which results in increased abundance of Fatty Acids, Unsaturated], in Serum (PMID 33070067)
- endosulfan sulfate affects formate metabolic process, in Testis (PMID 30502743)
- [endosulfan sulfate affects formate metabolic process] which results in decreased abundance of formic acid, in Testis (PMID 30502743)
- endosulfan sulfate analog results in decreased gluconeogenesis, in Kidney (PMID 29702342)
- endosulfan sulfate results in decreased gluconeogenesis, in Liver (PMID 29702342)
- endosulfan sulfate inhibits the reaction [[Dietary Fats affects glucose metabolic process] which results in increased abundance of Glucose], in Serum (PMID 33070067)
- endosulfan sulfate results in increased glutamate biosynthetic process, in Liver (PMID 29702342)
- endosulfan sulfate affects glutamate metabolic process, in Serum (PMID 30502743)
- [endosulfan sulfate affects glutamate metabolic process] which results in decreased abundance of Glutamic Acid, in Serum (PMID 30502743)
- endosulfan sulfate results in decreased glutamine biosynthetic process, in Liver (PMID 29702342)
- endosulfan sulfate results in increased glutamine biosynthetic process, in Kidney (PMID 29702342)
- endosulfan sulfate affects glutamine metabolic process, in Serum (PMID 30502743)
- [endosulfan sulfate affects glutamine metabolic process] which results in increased abundance of Glutamine, in Serum (PMID 30502743)
- endosulfan sulfate results in decreased glutathione biosynthetic process, in Kidney (PMID 29702342)
- endosulfan sulfate results in decreased glutathione biosynthetic process, in Liver (PMID 29702342)
- endosulfan sulfate results in increased glycine biosynthetic process, in Kidney (PMID 29702342)
- endosulfan sulfate affects glycine metabolic process, in Testis (PMID 30502743)
- [endosulfan sulfate affects glycine metabolic process] which results in increased abundance of Glycine, in Testis (PMID 30502743)
- endosulfan sulfate results in increased hypoxanthine biosynthetic process, in Liver (PMID 29702342)
- endosulfan sulfate results in decreased lactate biosynthetic process, in Kidney (PMID 29702342)
- endosulfan sulfate results in increased lactate dehydrogenase activity, in Testis (PMID 30502743)
- endosulfan sulfate affects lactate metabolic process, in Testis (PMID 30502743)
- [endosulfan sulfate affects lactate metabolic process] which results in decreased abundance of Lactic Acid, in Testis (PMID 30502743)
- endosulfan sulfate affects leucine metabolic process, in Serum (PMID 30502743)
- [endosulfan sulfate affects leucine metabolic process] which results in decreased abundance of Leucine, in Serum (PMID 30502743)
- endosulfan sulfate affects lipid catabolic process, in Testis (PMID 30502743)
- [endosulfan sulfate affects lipid catabolic process] which results in increased abundance of Malondialdehyde, in Testis (PMID 30502743)
- endosulfan sulfate results in decreased lipid catabolic process, in Liver (PMID 29702342)
- endosulfan sulfate inhibits the reaction [[Dietary Fats affects lipid metabolic process] which results in increased abundance of Lipids], in Serum (PMID 33070067)
- endosulfan sulfate affects L-phenylalanine metabolic process, in Testis (PMID 30502743)
- [endosulfan sulfate affects L-phenylalanine metabolic process] which results in decreased abundance of Phenylalanine, in Testis (PMID 30502743)
- endosulfan sulfate results in increased lysine biosynthetic process, in Liver (PMID 29702342)
- endosulfan sulfate affects lysine metabolic process, in Serum (PMID 30502743)
- [endosulfan sulfate affects lysine metabolic process] which results in decreased abundance of Lysine, in Serum (PMID 30502743)
- endosulfan sulfate affects progesterone metabolic process, in Serum (PMID 30502743)
- [endosulfan sulfate affects progesterone metabolic process] which results in increased abundance of Progesterone, in Serum (PMID 30502743)
- endosulfan sulfate affects proline metabolic process, in Serum (PMID 30502743)
- [endosulfan sulfate affects proline metabolic process] which results in decreased abundance of Proline, in Serum (PMID 30502743)
- endosulfan sulfate results in decreased pyruvate biosynthetic process, in Kidney (PMID 29702342)
- endosulfan sulfate affects pyruvate metabolic process, in Serum (PMID 33070067)
- [endosulfan sulfate affects pyruvate metabolic process] which results in decreased abundance of Pyruvic Acid, in Serum (PMID 33070067)
- endosulfan sulfate affects serine family amino acid metabolic process, in Serum (PMID 30502743)
- [endosulfan sulfate affects serine family amino acid metabolic process] which results in increased abundance of Serine, in Serum (PMID 30502743)
- endosulfan sulfate results in increased succinate metabolic process, in Liver (PMID 29702342)
- endosulfan sulfate results in decreased superoxide dismutase activity, in Kidney (PMID 29702342)
- endosulfan sulfate results in increased superoxide dismutase activity, in Testis (PMID 30502743)
- endosulfan sulfate results in decreased taurine biosynthetic process, in Liver (PMID 29702342)
- endosulfan sulfate results in increased taurine biosynthetic process, in Kidney (PMID 29702342)
- endosulfan sulfate affects testosterone biosynthetic process, in Serum (PMID 30502743)
- [endosulfan sulfate affects testosterone biosynthetic process] which results in increased abundance of Testosterone, in Serum (PMID 30502743)
- endosulfan sulfate affects threonine metabolic process, in Serum (PMID 30502743)
- [endosulfan sulfate affects threonine metabolic process] which results in decreased abundance of Threonine, in Serum (PMID 30502743)
- endosulfan sulfate inhibits the reaction [[Dietary Fats affects triglyceride metabolic process] which results in increased abundance of Triglycerides], in Liver (PMID 33070067)
- endosulfan sulfate results in decreased tyrosine biosynthetic process, in Liver (PMID 29702342)
- endosulfan sulfate affects tyrosine metabolic process, in Testis (PMID 30502743)
- [endosulfan sulfate affects tyrosine metabolic process] which results in decreased abundance of Tyrosine, in Testis (PMID 30502743)
- endosulfan sulfate results in increased uracil biosynthetic process, in Kidney (PMID 29702342)
- endosulfan sulfate affects uracil metabolic process, in Serum (PMID 33070067)
- [endosulfan sulfate affects uracil metabolic process] which results in decreased abundance of Uracil, in Serum (PMID 33070067)
- endosulfan sulfate results in increased valine biosynthetic process, in Liver (PMID 29702342)
